Organism: Pseudomonas aeruginosa PAO1
Location: Cytoplasmic
General function: FtsZ-dependent cytokinesis, RNA processing
Specific function: RNA binding, ribonuclease activity

Protein: cytoplasmic axial filament protein (cafA, PA4477)